ABCB1: pathway-derived functional interactions
Reactome functional interaction network. Organism: Homo sapiens.

- ABCB1 is acted on by [expression control] CEBPA, CEBPB, EGR1, EGR2, ETS1, HIF1A, JUN, NFKB1, RARA, SP1, TP53, WT1.